ADM2 (Homo sapiens): relations recorded in Comparative Toxicogenomics Database
Gene-to-gene relations here were derived automatically, often by joining two papers through a shared chemical. They need not mean that one gene acts on the other.

ADM2 controls expression of BAX [PMID 34434487]; BCL2 [PMID 34434487]; CASP3 [PMID 34434487]; CAT [PMID 34434487]; CTNNB1 [PMID 34434487]; GPX1 [PMID 34434487]; IL10 [PMID 34434487]; IL1B [PMID 34434487]; IL6 [PMID 34434487]; SOD1 [PMID 34434487]; SOD2 [PMID 34434487]; TNF [PMID 34434487]; VEGFA [PMID 34434487].
ADM2 is affected by 17beta-estradiol [PMID 16002435, 31614463, 32145629]; 3-Nitrobenzanthrone [PMID 34036453]; 5-aza-2'-deoxycytidine [PMID 23300844]; N-methyl-4-phenylpyridinium [PMID 24810058]; Resveratrol [PMID 23557933]; S-(1,2-dichlorovinyl)-L-cysteine [PMID 33725128]; acrylamide [PMID 32763439]; atrazine [PMID 22378314]; benzo[a]pyrene [PMID 27901495]; bisphenol A [PMID 25181051, 30903817, 32387340]; butanal [PMID 26079696]; cisplatin [PMID 23300844]; crocidolite asbestos [PMID 25757056]; dioxygen [PMID 16474185]; enniatin [PMID 36016515]; leflunomide [PMID 28988120]; mono(2-ethylhexyl) phthalate [PMID 36695872]; niclosamide [PMID 36318118]; pentanal [PMID 26079696]; perfluorooctanoic acid [PMID 36326898]; prothioconazole [PMID 35048155]; sodium arsenite [PMID 34032870]; thapsigargin [PMID 22378314]; tunicamycin [PMID 22378314]; urethane [PMID 28818685].
ADM2 is affected by valproic acid [PMID 29154799]; zoledronic acid [PMID 24714768].